MNXR160056: Long O-antigen consisting of 25 repeat units group O:59 to lipopolysaccharide ligase

Reaction: Periplasmic lipopolysaccharide group O:59 with a long O antigen polysaccharide + undecaprenyl diphosphate = Periplasmic O antigen group O:59 polysaccharide with a long chain length (25 repeat units) + Core oligosaccharide lipid A
Not balanced or not checked.

The same reaction in each source database:
- BiGG OA59LL (Long O-antigen consisting of 25 repeat units group O:59 to lipopolysaccharide ligase): H+ + Undecaprenyl diphosphate + Periplasmic lipopolysaccharide group O:59 with a long O antigen polysaccharide = Core oligosaccharide lipid A + Periplasmic O antigen group O:59 polysaccharide with a long chain length (25 repeat units)
